Compound: Nocodazole
KEGG compound C13719

[Properties]
* Formula: C14H11N3O3S
* Exact mass: 301.0521
* Mol weight: 301.32

[Comment]
* Same as: D05197

[Cross-references]
* CAS: 31430-18-9
* PubChem: 586308
* ChEBI: 34892
* PDB-CCD: NW6[PDBj] NZO[PDBj]
* NIKKAJI: J20.370J
